HNF1A (HNF1 homeobox A)
Homo sapiens, TRRUST v2

Content: regulatory links found by sentence-based text mining and checked by hand

Activated targets (13):
- ACAT2 (acetyl-CoA acetyltransferase 2): PMID 16274362
- CDH17 (cadherin 17): PMID 20568120
- IGFBP1 (insulin like growth factor binding protein 1): PMID 7684229
- LCT (lactase): PMID 9582375
- MTTP (microsomal triglyceride transfer protein): PMID 22357705, 18697801
- SLC22A10 (solute carrier family 22 member 10 (gene/pseudogene)): PMID 20829431
- SLC22A9 (solute carrier family 22 member 9): PMID 20829431
- UGT1A1 (UDP glucuronosyltransferase family 1 member A1): PMID 18172616
- UGT1A10 (UDP glucuronosyltransferase family 1 member A10): PMID 15044625
- UGT1A8 (UDP glucuronosyltransferase family 1 member A8): PMID 15044625
- UGT1A9 (UDP glucuronosyltransferase family 1 member A9): PMID 15044625
- UGT2B17 (UDP glucuronosyltransferase family 2 member B17): PMID 11191885
- UGT2B7 (UDP glucuronosyltransferase family 2 member B7): PMID 10779377

Repressed targets (1):
- TM4SF1 (transmembrane 4 L six family member 1): PMID 18697801

Targets, direction not stated (12):
- SLCO1B3 (solute carrier organic anion transporter family member 1B3): PMID 16741617
- CSRP1 (cysteine and glycine rich protein 1): PMID 18292576
- AKR1C4 (aldo-keto reductase family 1 member C4): PMID 11284743
- CRP (C-reactive protein): PMID 18292576, 8703909
- UGT1A7 (UDP glucuronosyltransferase family 1 member A7): PMID 20406851
- NT5E (5'-nucleotidase ecto): PMID 10428853
- FABP1 (fatty acid binding protein 1): PMID 20357450
- APOM (apolipoprotein M): PMID 21454713
- VEGFA (vascular endothelial growth factor A): PMID 21731766
- CYP1A2 (cytochrome P450 family 1 subfamily A member 2): PMID 7723729
- GPR39 (G protein-coupled receptor 39): PMID 17488974
- ALB (albumin): PMID 1321810
